A KEGG ortholog group

The ortholog described above: lymphocyte antigen 6 complex locus protein G6F
KEGG ortholog K20006
Symbol: LY6G6F

## Genes in model organisms
- Homo sapiens (human): LY6G6F-LY6G6D, LY6G6F
